EP400 (E1A binding protein p400)
Signalling relations curated in SPIKE. Organism: Homo sapiens.

Member of: NuA4 (complex)
Upstream: ATR regulates (effect not stated) EP400 by phosphorylation. Stokes et al (Comb Lab) [Stokes 2007, PMID 18077418]
Downstream: EP400 inhibits (-) KAT5 by physical interaction [Park 2010, PMID 20351180]
Downstream: EP400 activates (+) FANCA by transcription regulation [Mattera 2010, PMID 20548951]
Downstream: EP400 activates (+) HSP70 by transcription regulation, acting on HSPA1B [Mattera 2010, PMID 20548951]
Downstream: EP400 inhibits (-) CDKN1A by transcription regulation [Gevry 2007, PMID 17671089] [Mattera 2010, PMID 20548951]
Interacts with: TRRAP (Y2H) [PMID 17145710]; MORF4L1 (Y2H) [PMID 17145710]; MRGBP (Y2H) [PMID 17145710]; RUVBL2 (IP) [PMID 16601686]; ACTL6A (Y2H) [PMID 17145710]; FBLN2 (IP) [PMID 16713569]; MORF4L2 (Y2H) [PMID 17145710]; TBC1D4 (Y2H) [PMID 12421765]